Pathway figure: Prioritizing Disease Candidate Proteins in Cardiomyopathy-Specific Protein-Protein Interaction Networks Based on “Guilt by Association” Analysis
Paper: Prioritizing Disease Candidate Proteins in Cardiomyopathy-Specific Protein-Protein Interaction Networks Based on “Guilt by Association” Analysis. Wan Li, et al. PLoS One. 2013;8(8):e71191. PMC3733802, F2
Possible Homo sapiens genes, matched automatically to the figure's text: DAO, DMD, PLN, MYL3, MYL2

Caption: DCM seed proteins are colored in cyan. Red nodes are proteins which were verified to be DCM-related proteins, and yellow nodes represent proteins which are potential DCM-related proteins.
